ADAR deaminase activity is required to prevent activation of MDA-5 signaling pathway by endogenous double-stranded RNAs (Human).
Organism: Homo sapiens
Type: Gene Ontology causal activity model
Gene products: ADAR, IFIH1, MAVS

Activities in causal order:
1. double-stranded RNA adenosine deaminase activity, enabled by ADAR [PMID 29395326]
   occurs in: cytoplasm [PMID 7565688]
   part of: negative regulation of MDA-5 signaling pathway [PMID 29395326]
   removes input for (-) step 2 (IFIH1 double-stranded RNA immune receptor activity) [PMID 29395326]
2. double-stranded RNA immune receptor activity, enabled by IFIH1 [PMID 29395326]
   occurs in: cytoplasm [PMID 11805321]
   part of: MDA-5 signaling pathway (part of antiviral innate immune response) [PMID 29395326]
   directly positively regulates (+) step 3 (MAVS signaling adaptor activity) [PMID 16127453]
3. signaling adaptor activity, enabled by MAVS [PMID 16177806]
   occurs in: mitochondrial outer membrane [PMID 20451243]
   part of: antiviral innate immune response [PMID 16177806]